FASLG
Type: protein
Organism: Homo sapiens
Identifier: P48023
Protein name: Tumor necrosis factor ligand superfamily member 6

Curated causal relations that act on it:
FOXO (protein family: FOXO6, FOXO3, FOXO4, FOXO1) increases the expression of FASLG by transcriptional regulation (indirect).
  Evidence (PMID 10102273; Homo sapiens): Within the nucleus, fkhrl1 triggers apoptosis most likely by inducing the expression of genes that are critical for cell death, such as the fas ligand gene.

FOXO3 (Forkhead box protein O3) increases the expression of FASLG by transcriptional regulation (indirect).
  Evidence (PMID 10102273; Homo sapiens): Within the nucleus, fkhrl1 triggers apoptosis most likely by inducing the expression of genes that are critical for cell death, such as the fas ligand gene.

TP53 (Cellular tumor antigen p53) increases the expression of FASLG by transcriptional regulation (indirect).
  Evidence (PMID 9841917; Homo sapiens; Nuclear p53): Cd95l, cd95, and the trail death receptors are induced by the tumour suppressor p53

TNFRSF6B (Tumor necrosis factor receptor superfamily member 6B) down-regulates FASLG by binding.
  Evidence (PMID 10318773; Homo sapiens, leukemia cell, JURKAT cell, lung): Tr6 specifically binds fas ligand. Tr6 may play a regulatory role for suppressing in fasl- mediated cell death.

FOXS1 (Forkhead box protein S1) represses the expression of FASLG by transcriptional regulation.
  Evidence (PMID 18288644; Bos taurus, aortic smooth muscle cell): As we expected, Fkhl18 suppressed, dose-dependently,human and mouseFasLpromoter in bovine vascularsmooth muscle cells